L-histidine degradation into L-glutamate in Halobacterium salinarum (strain ATCC 29341 / DSM 671 / R1)

Class: Amino-acid degradation

Sub-pathway: N-formimidoyl-L-glutamate from L-histidine
Step 1 of 3: Probable histidine ammonia-lyase, gene hutH (OE_2739F), UniProt B0R544, EC 4.3.1.3
  L-histidine = trans-urocanate + NH4(+) [RHEA:21232]
  Location: Cytoplasm
  Evidence for the pathway: by sequence model
Step 2 of 3: Probable urocanate hydratase, gene hutU (OE_2734F), UniProt B0R541, EC 4.2.1.49
  4-imidazolone-5-propanoate = trans-urocanate + H2O [RHEA:13101]
  Cofactors: NAD(+)
  Location: Cytoplasm
  Function: Catalyzes the conversion of urocanate to 4-imidazolone-5-propionate.
  Evidence for the pathway: by sequence model
Step 3 of 3: Imidazolonepropionase, gene hutI (OE_2738F), UniProt B0R543, EC 3.5.2.7
  4-imidazolone-5-propanoate + H2O = N-formimidoyl-L-glutamate [RHEA:23660]
  Cofactors: Zn(2+), Fe(3+)
  Location: Cytoplasm
  Function: Catalyzes the hydrolytic cleavage of the carbon-nitrogen bond in imidazolone-5-propanoate to yield N-formimidoyl-L-glutamate. It is the third step in the universal histidine degradation pathway.
  Evidence for the pathway: by sequence model

Sub-pathway: L-glutamate from N-formimidoyl-L-glutamate (hydrolase route)
Step 1 of 1: Formimidoylglutamase, gene hutG (OE_2736F), UniProt B0R542, EC 3.5.3.8
  N-formimidoyl-L-glutamate + H2O = formamide + L-glutamate [RHEA:22492]
  Cofactors: Mn(2+)
  Evidence for the pathway: by sequence model
